EC 2.3.1.B4: type III polyhydroxybutyrate synthase (BRENDA)
Reaction: 3-hydroxyacyl-CoA + [(R)-3-hydroxyacyl]n = [(R)-3-hydroxyacyl]n+1 + CoA
Class: Transferases > Acyltransferases > Transferring groups other than aminoacyl groups
Synonyms: class I PHA synthase, class III PHA synthase, class III PHB synthase, class III polyhydroxyalkanoate synthase, class III polyhydroxybutyrate synthase, PHA synthase, PHA synthase III, PhaCAv, PhaCPhaEAv, PhaE, PhaEC, PhaECAv, PHB synthase, phbE, poly(hydroxyalkanoic acid) synthase, polyhydroxyalkanoic synthase III, type III PHA synthase, type-III PHA synthases